Caption: Major metabolic pathway of flavonoids from Herba Epimedii on larval zebrafish. BI was the common metabolite shared by icariin, EA, EB, SA, and SB, via one or two steps of deglycosylation. EC was transformed into SC. But it is hard for BI and SC to cleave the rhamnose residue. Green arrow and wavy line mean easy deglycosylation, and red arrow and wavy line mean relatively hard deglycosylation process.
Paper: The Toxicity and Metabolism Properties of Herba Epimedii Flavonoids on Laval and Adult Zebrafish. Rongling Zhong, et al. Evid Based Complement Alternat Med. 2019;2019:3745051. PMC6421038, F3
Pathway figure: Major metabolic pathway of flavonoids from Herba Epimedii on larval zebrafish
